Pathway: chorismate biosynthesis
Organism: Synechococcus sp. (strain CC9605)

Class: Metabolic intermediate biosynthesis

Sub-pathway: chorismate from D-erythrose 4-phosphate and phosphoenolpyruvate
Step 2 of 7: 3-dehydroquinate synthase, gene aroB (Syncc9605_1450), UniProt Q3AJM8, EC 4.2.3.4
  7-phospho-2-dehydro-3-deoxy-D-arabino-heptonate = 3-dehydroquinate + phosphate [RHEA:21968]
  Cofactors: Co(2+), Zn(2+), NAD(+)
  Location: Cytoplasm
  Function: Catalyzes the conversion of 3-deoxy-D-arabino-heptulosonate 7-phosphate (DAHP) to dehydroquinate (DHQ).
  Evidence for the pathway: by sequence model
Step 3 of 7: 3-dehydroquinate dehydratase, gene aroQ (Syncc9605_0502), UniProt Q3AMA6, EC 4.2.1.10
  3-dehydroquinate = 3-dehydroshikimate + H2O [RHEA:21096]
  Evidence for the pathway: by sequence model
Step 5 of 7: Shikimate kinase, gene aroK (Syncc9605_2345), UniProt Q3AH55, EC 2.7.1.71
  shikimate + ATP = 3-phosphoshikimate + ADP + H(+) [RHEA:13121]
  Cofactors: Mg(2+)
  Location: Cytoplasm
  Function: Catalyzes the specific phosphorylation of the 3-hydroxyl group of shikimic acid using ATP as a cosubstrate.
  Evidence for the pathway: by sequence model
Step 6 of 7: 3-phosphoshikimate 1-carboxyvinyltransferase, gene aroA (Syncc9605_1131), UniProt Q3AKJ6, EC 2.5.1.19
  3-phosphoshikimate + phosphoenolpyruvate => 5-O-(1-carboxyvinyl)-3-phosphoshikimate + phosphate [RHEA:21256]
  Location: Cytoplasm
  Function: Catalyzes the transfer of the enolpyruvyl moiety of phosphoenolpyruvate (PEP) to the 5-hydroxyl of shikimate-3-phosphate (S3P) to produce enolpyruvyl shikimate-3-phosphate and inorganic phosphate.
  Evidence for the pathway: by sequence model
Step 7 of 7: Chorismate synthase, gene aroC (Syncc9605_0304), UniProt Q3AMV2, EC 4.2.3.5
  5-O-(1-carboxyvinyl)-3-phosphoshikimate = chorismate + phosphate [RHEA:21020]
  Cofactors: FMNH2
  Evidence for the pathway: by sequence model
